Sult1c2 (MGI:MGI:1916333)
GO-CAM causal activity model. Organism: Mus musculus.

Annotated activities:
- Sult1c2 acts causally upstream of or within sulfation [direct assay: PMID 19548878]
- Sult1c2 has sulfotransferase activity [direct assay: PMID 19548878]